Ortholog: secreted frizzled-related protein 4
KEGG ortholog K02185
Symbol: SFRP4

Pathways
* Wnt signaling pathway (map04310)

Diseases
* Metaphyseal dysplasias (H00479)

Genes in model organisms
* Homo sapiens (human): SFRP4
* Mus musculus (house mouse): Sfrp4
* Rattus norvegicus (rat): Sfrp4

Cross-references
* GO: 0017147

References
* Berndt T et al. Secreted frizzled-related protein 4 is a potent tumor-derived phosphaturic agent. J Clin Invest 112:785-94 (2003) doi:10.1172/JCI18563
